Hoxd9 (MGI:MGI:96210)
Organism: Mus musculus
Type: Gene Ontology causal activity model

Annotated activities:
- Hoxd9 has DNA binding [PMID 1756725]
- Hoxd9 has DNA-binding transcription factor activity [PMID 1756725]
- Hoxd9 acts causally upstream of or within anterior/posterior pattern specification (occurs in L1 vertebra) [PMID 17626057]
- Hoxd9 acts causally upstream of or within anterior/posterior pattern specification (occurs in sternum) [PMID 17626057]
- Hoxd9 acts causally upstream of or within embryonic skeletal system development (results in development of tail vertebra) [PMID 8625797]
- Hoxd9 acts causally upstream of or within anterior/posterior pattern specification (occurs in rib) [PMID 17626057]
- Hoxd9 acts causally upstream of or within embryonic skeletal system development (results in development of L1 vertebra) [PMID 17626057, PMID 8625797]
- Hoxd9 acts causally upstream of or within embryonic skeletal system development (results in development of S2 vertebra) [PMID 8625797]
- Hoxd9 acts causally upstream of or within positive regulation of transcription by RNA polymerase II [PMID 1756725]
- Hoxd9 acts causally upstream of or within embryonic skeletal system development (results in development of L3 vertebra) [PMID 17626057, PMID 8625797]
- Hoxd9 acts causally upstream of or within embryonic skeletal system development (results in development of L2 vertebra) [PMID 17626057, PMID 8625797]
- Hoxd9 acts causally upstream of or within skeletal muscle tissue development (results in development of hindlimb) [PMID 10642795]
- Hoxd9 acts causally upstream of or within mammary gland development (results in development of mammary gland) [PMID 9892669]
- Hoxd9 acts causally upstream of or within embryonic skeletal system development (results in development of L4 vertebra) [PMID 17626057, PMID 8625797]
- Hoxd9 acts causally upstream of or within peripheral nervous system neuron development (occurs in forelimb) [PMID 10642795]
- Hoxd9 acts causally upstream of or within embryonic skeletal system morphogenesis [PMID 10642795]
- Hoxd9 acts causally upstream of or within forelimb morphogenesis [PMID 10642795]
- Hoxd9 acts causally upstream of or within anterior/posterior pattern specification (occurs in lumbar vertebra) [PMID 8625797]
- Hoxd9 acts causally upstream of or within anterior/posterior pattern specification (occurs in sacral vertebra) [PMID 10642795, PMID 8625797]
- Hoxd9 acts causally upstream of or within regulation of gene expression [PMID 23760953]
- Hoxd9 acts causally upstream of or within embryonic forelimb morphogenesis [PMID 8625797]
- Hoxd9 acts causally upstream of or within embryonic skeletal system development (results in development of S1 vertebra) [PMID 8625797]
- Hoxd9 acts causally upstream of or within embryonic skeletal system development (results in development of L6 vertebra) [PMID 8625797]
- Hoxd9 acts causally upstream of or within proximal/distal pattern formation (occurs in humerus) [PMID 8625797]
- Hoxd9 acts causally upstream of or within embryonic skeletal system development (results in development of rib) [PMID 17626057]
- Hoxd9 acts causally upstream of or within embryonic skeletal system development (results in development of L5 vertebra) [PMID 8625797]
- Hoxd9 acts causally upstream of or within adult locomotory behavior [PMID 10642795]
- Hoxd9 acts causally upstream of or within embryonic skeletal system development (results in development of S3 vertebra) [PMID 8625797]
- Hoxd9 acts causally upstream of or within anterior/posterior pattern specification (occurs in L3 vertebra) [PMID 17626057]
- Hoxd9 acts causally upstream of or within hindlimb morphogenesis [PMID 10642795]
- Hoxd9 acts causally upstream of or within proximal/distal pattern formation (occurs in forelimb) [PMID 8625797]
- Hoxd9 acts causally upstream of or within anterior/posterior pattern specification (occurs in L2 vertebra) [PMID 17626057]
- Hoxd9 acts causally upstream of or within peripheral nervous system neuron development (occurs in hindlimb) [PMID 10642795]
- Hoxd9 acts causally upstream of or within skeletal muscle tissue development (results in development of forelimb) [PMID 10642795]
- Hoxd9 acts causally upstream of or within anterior/posterior pattern specification (occurs in L4 vertebra) [PMID 17626057]
- Hoxd9 acts causally upstream of or within embryonic skeletal system development (results in development of S4 vertebra) [PMID 8625797]
- Hoxd9 acts causally upstream of or within embryonic skeletal system development (results in development of sternum) [PMID 17626057]
- Hoxd9 acts causally upstream of or within single fertilization [PMID 23760953]
Other statements:
- Hoxd9 (located in nucleus (part of forelimb bud mesenchyme)) [PMID 2568311]
- Hoxd9 (located in nucleus (part of future spinal cord)) [PMID 2568311]
- Hoxd9 (located in nucleus (part of gut)) [PMID 2568311]
- Hoxd9 (located in nucleus (part of hindlimb bud mesenchyme)) [PMID 2568311]